Reactions recorded in ECMDB (Escherichia coli K-12 MG1655)

alpha-Ketoglutarate + N-Succinyl-L,L-2,6-diaminopimelate <=> L-Glutamate + N-Succinyl-2-amino-6-ketopimelate (R04475; PMID 21988831)
Iron + Sirohydrochlorin => 3 Hydrogen ion + Siroheme (PMID 22102590, 21988831)
Precorrin 2 + NAD => Hydrogen ion + NADH + Sirohydrochlorin (R03947; PMID 21988831)
Fructoselysine-6-phosphate + Water <=> Glucose 6-phosphate + L-Lysine (PMID 22102590, 21988831)
Adenosine triphosphate + Fructoselysine => ADP + Fructoselysine-6-phosphate + Hydrogen ion (PMID 22102590, 21988831)
Adenosine triphosphate + tRNA(Trp) + L-Tryptophan <=> Adenosine monophosphate + Pyrophosphate + L-Tryptophanyl-tRNA(Trp) (R03664; PMID 21988831)
Phosphoglycolic acid + Water <=> Glycolic acid + Phosphate + Glycolate (R01334; PMID 21988831)
2-Dehydro-3-deoxy-D-arabino-heptonate 7-phosphate <=> 3-Dehydroquinate + Phosphate (R03083; PMID 21988831)
Adenosine triphosphate + Oxalacetic acid <=> ADP + Carbon dioxide + Phosphoenolpyruvic acid (R00341; PMID 22102590, 21988831)
Adenosine triphosphate + Water + Iron => ADP + Iron + Hydrogen ion + Phosphate (PMID 21988831)
Water + Pimeloyl-[acyl-carrier protein] methyl ester => Methanol + Pimeloyl-[acyl-carrier protein] (PMID 21988831)
D-Maltose + Maltotriose => D-Glucose + Maltotetraose (PMID 21988831)
D-Maltose + Maltotetraose => D-Glucose + Maltopentaose (PMID 21988831)
D-Maltose + Maltohexaose => D-Glucose + Maltoheptaose (PMID 21988831)
D-Maltose + Maltopentaose => D-Glucose + Maltohexaose (PMID 21988831)
Maltoheptaose + Phosphate <=> Glucose 1-phosphate + Maltohexaose (PMID 21988831)
Maltohexaose + Phosphate <=> Glucose 1-phosphate + Maltopentaose (PMID 21988831)
Maltopentaose + Phosphate <=> Glucose 1-phosphate + Maltotetraose (PMID 21988831)
Adenosine triphosphate + Glucose 1-phosphate + Hydrogen ion <=> ADP-Glucose + Pyrophosphate (R00948; PMID 21988831)
L-Aspartate-semialdehyde + NADP + Phosphate <=> L-Aspartyl-4-phosphate + Hydrogen ion + NADPH (R02291; PMID 21988831)
Glutathione + Water => Cysteinylglycine + L-Glutamate (R00494; PMID 22102590, 21988831)
Adenosine triphosphate + Water + Mercury => ADP + Hydrogen ion + Phosphate + Mercury (PMID 21988831)
Adenosine triphosphate + Cobalt + Water => ADP + Hydrogen ion + Phosphate + Cobalt (PMID 21988831)
Adenosine triphosphate + Cadmium + Water => ADP + Hydrogen ion + Phosphate + Cadmium (PMID 21988831)
Glutathione disulfide + Hydrogen ion + NADPH <=> 2 Glutathione + NADP (R00115; PMID 22102590, 21988831)
Arsenite + Adenosine triphosphate + Water => ADP + Hydrogen ion + Phosphate + Arsenite (PMID 21988831)
2-Keto-3-deoxy-D-gluconic acid + Adenosine triphosphate <=> 2-Keto-3-deoxy-6-phosphogluconic acid + ADP + Hydrogen ion (R01541; PMID 22102590, 21988831)
KDO2-Lipid A + PE(14:0/14:0) => 1,2-Diacyl-sn-glycerol (dihexadec-9-enoyl, n-C16:1) + Phosphoethanolamine KDO(2)-lipid (A) (PMID 21988831)
KDO2-Lipid A + PE(14:0/14:0) => 1,2-Diacyl-sn-glycerol (dioctadec-11-enoyl, n-C18:1) + Phosphoethanolamine KDO(2)-lipid (A) (PMID 21988831)
D-Biotin D-sulfoxide + Hydrogen ion + NADH => Biotin + Water + NAD (PMID 21988831)
D-Biotin D-sulfoxide + Hydrogen ion + NADPH => Biotin + Water + NADP (PMID 21988831)
2 -Dehydro-L-gulonate + Hydrogen ion + NADH => Gluconic acid + NAD (PMID 21988831)
2 -Dehydro-L-gulonate + Hydrogen ion + NADH => D-Galactonate + NAD (PMID 21988831)
2 -Dehydro-L-gulonate + Hydrogen ion + NADPH => Gluconic acid + NADP (PMID 21988831)
2 -Dehydro-L-gulonate + Hydrogen ion + NADPH => D-Galactonate + NADP (PMID 21988831)
2,5-Diketo-D-gluconate + Hydrogen ion + NADH => 5-Keto-D-gluconate + NAD (PMID 21988831)
2,5-Diketo-D-gluconate + Hydrogen ion + NADPH => 5-Keto-D-gluconate + NADP (PMID 21988831)
Adenosine triphosphate + 1-Deoxy-D-xylulose => ADP + 1-Deoxy-D-xylulose 5-phosphate + Hydrogen ion (PMID 21988831)
D-Xylose <=> D-Xylulose (R01432; PMID 22102590, 21988831)
alpha-Ketoisovaleric acid + L-Alanine <=> Pyruvic acid + L-Valine + a-Ketoisovaleric acid (R01215; PMID 21988831)
2,3-Diketo-L-gulonate + Hydrogen ion + NADH => 3-Dehydro-L-gulonate + NAD (R02637; PMID 21988831)
3-Dehydro-L-gulonate + Adenosine triphosphate => 3-Dehydro-L-gulonate 6-phosphate + ADP + Hydrogen ion (R07127; PMID 22102590, 21988831)
Water + NADP + Propanal => 2 Hydrogen ion + NADPH + Propionic acid (PMID 21988831)
Acetaldehyde + Water + NADP => Acetic acid + 2 Hydrogen ion + NADPH (PMID 21988831)
Phosphoroselenoic acid => Hydrogen ion + Phosphate + L-Selenocysteinyl-tRNA(Sec) (PMID 21988831)
Acetyl-CoA + L-Serine <=> O-Acetylserine + Coenzyme A (R00586; PMID 21988831)
Glycerol 3-phosphate + NADP <=> Dihydroxyacetone phosphate + Hydrogen ion + NADPH (R00844; PMID 21988831)
NAD + L-Threonine <=> L-2-Amino-3-oxobutanoic acid + Hydrogen ion + NADH (R01465; PMID 22102590, 21988831)
Acetyl-CoA + Glycine <=> L-2-Amino-3-oxobutanoic acid + Coenzyme A (R00371; PMID 21988831)
ADP-D-Glycero-D-manno-heptose <=> ADP-L-Glycero-D-manno-heptose (R05176; PMID 22102590, 21988831)
ADP-L-Glycero-D-manno-heptose + heptosyl-kdo2-lipidA => ADP + Hydrogen ion + heptosyl-heptosyl-kdo2-lipidA (PMID 21988831)
ADP-L-Glycero-D-manno-heptose + KDO2-Lipid A => ADP + Hydrogen ion + heptosyl-kdo2-lipidA (PMID 21988831)
core oligosaccharide lipid A + (enterobacterial common antigen)x4 undecaprenyl-diphosphate => (enterobacterial common antigen)x4 core oligosaccharide lipid A + Hydrogen ion + Undecaprenyl diphosphate (PMID 21988831)
core oligosaccharide lipid A + (O16 antigen)x4 undecaprenyl diphosphate => Hydrogen ion + (O16 antigen)x4 core oligosaccharide lipid A + Undecaprenyl diphosphate (PMID 21988831)
ADP-L-Glycero-D-manno-heptose + glucosyl-glucosyl-galactosyl-glucosyl-inner core oligosaccharide lipid A => ADP + core oligosaccharide lipid A + Hydrogen ion (PMID 21988831)
CMP-3-Deoxy-D-manno-octulosonate + Phospho-heptosyl-phospho-heptosyl-heptosyl-kdo2-lipidA => Cytidine monophosphate + Hydrogen ion + Kdo-phospho-heptosyl-phospho-heptosyl-heptosyl-kdo2-lipidA (PMID 21988831)
Adenosine triphosphate + Heptosyl-phospho-heptosyl-heptosyl-kdo2-lipidA => ADP + Hydrogen ion + Phospho-heptosyl-phospho-heptosyl-heptosyl-kdo2-lipidA (PMID 21988831)
glucosyl-galactosyl-glucosyl-inner core oligosaccharide lipid A + UDP-Glucose => glucosyl-glucosyl-galactosyl-glucosyl-inner core oligosaccharide lipid A + Hydrogen ion + Uridine 5'-diphosphate (PMID 21988831)
galactosyl-glucosyl-inner core oligosaccharide lipid A + UDP-Glucose => glucosyl-galactosyl-glucosyl-inner core oligosaccharide lipid A + Hydrogen ion + Uridine 5'-diphosphate (PMID 21988831)
glucosyl-inner core oligosaccharide lipid A + UDP-Glucose => galactosyl-glucosyl-inner core oligosaccharide lipid A + Hydrogen ion + Uridine 5'-diphosphate (PMID 21988831)